MNXR187498: reaction in the MetaNetX namespace

Reaction: RNA-with-3-prime-pp-5-prime-G-cap (MNXM1101139) + Protein-Histidines (MNXM680853) = RNA-Ligase-L-histidine-guanylate (MNXM1101158) + H(+) (MNXM1) + 3-Prime-Phosphate-Terminated-RNAs (MNXM728801)
Mass and charge balanced.
Compounds:
- RNA-with-3-prime-pp-5-prime-G-cap (MNXM1101139; seedM:cpd37035), C15H19N5O17P3*2, charge -3, SMILES [*]OP(=O)([O-])OC[C@H]1O[C@@H]([*])[C@H](O)[C@@H]1OP(=O)([O-])OP(=O)([O-])OC[C@H]1O[C@@H](N2C=NC3=C2N=C(N)NC3=O)[C@H](O)[C@@H]1O
- Protein-Histidines (MNXM680853; seedM:cpd27934), C6H8N3O*2, charge 1, SMILES [*][NH2+][C@@H](CC1=CNC=N1)C([*])=O
- RNA-Ligase-L-histidine-guanylate (MNXM1101158; seedM:cpd37152), C16H19N8O8P*2, charge 0, SMILES [*][NH2+][C@@H](CC1=CN(P(=O)([O-])OC[C@H]2O[C@@H](N3C=NC4=C3N=C(N)NC4=O)[C@H](O)[C@@H]2O)C=N1)C([*])=O
- H(+) (MNXM1; mnx:PROTON), H, charge 1, SMILES [H+]
- 3-Prime-Phosphate-Terminated-RNAs (MNXM728801; seedM:cpd22056), C5H7O10P2*2, charge -3, SMILES [*]OP(=O)([O-])OC[C@H]1O[C@@H]([*])[C@H](O)[C@@H]1OP(=O)([O-])[O-]

The same reaction in each source database:
- ModelSEED rxn47538: H+ + 3-Prime-Phosphate-Terminated-RNAs + RNA-Ligase-L-histidine-guanylate = Protein-Histidines + RNA-with-3-prime-pp-5-prime-G-cap
